Type: synthetic organic

Targets:
1. CysLT1 receptor [CYSLTR1] (antagonist; pKd 10.6; human; PMID 1329767)
2. CysLT2 receptor [CYSLTR2] (antagonist; pKd 5.2; human; in human lung parenchyma; PMID 1329767)

Ligand: [3H]ICI-198615